GLIP6, GDSL-motif lipase/hydrolase 6 (Arabidopsis thaliana)
===========================================================

Lipid-related gene in the LIPID MAPS Proteome Database (LMP010247). Gene ID 843452. UniProt Q9C996.

Synonyms: F23N20.11; F23N20_11; GDSL-motif lipase/hydrolase 6; GLIP6
Alternate names: GDSL-motif lipase/hydrolase 6
EC Number: 3.1.1.-
Summary: Contains lipase signature motif and GDSL domain.
Similarity: Belongs to the 'GDSL' lipolytic enzyme family. {ECO:0000305}.
Subcellular Location: Secreted {ECO:0000250}.
BioCyc pathways: triacylglycerol degradation
GO function: lipase activity (ISS)
GO process: lipid catabolic process (IEA)
GO component: extracellular region (IEA)
Domains: Lipase, GDSL